# DPYSL3
Organism: Homo sapiens

Complexes listed under this subunit:
DPYSL3 x2 [PDB; PDB:4cnt, PDB:4cns, PDB:4bkn, PDB:4cnu]